Research progress on the mechanism of curcumin anti-oxidative stress based on signaling pathway
Research progress on the mechanism of curcumin anti-oxidative stress based on signaling pathway. Jie Cui, et al. Front Pharmacol. 2025;16(NA). PMC12009910, F7

AMPK signaling pathway: curcumin can bind directly to AMPK at its allosteric regulatory site through hydrogen bonding and π-π stacking interactions to form a stable CUR-AMPK complex that promotes allosteric activation or activates it by increasing cAMP levels

Possible Homo sapiens genes, matched automatically to the figure's text: STK11, CAMKK2, MSRB2, APRT, MFAP1, PRKAA1, PRKAA2, PRKAB1, PRKAB2, PRKAG1, PRKAG2, PRKAG3, ACACA, BMS1, ACACB, MTOR, RPTOR, ULK1
